1,2-propanediol biosynthesis from lactate (engineered) in an organism that the file does not name
Subsystem of Published model mus_musculus, a genome-scale metabolic model of an organism that the file does not name. It holds 1 reaction.
The model file names no subsystems; reactions are grouped by the subsystem or pathway that their identifiers have in BiGG, VMH, KEGG or MetaCyc, so a group may be only a fragment of its pathway.

reaction | equation | compartment | EC | gene rule | PMID
R02577: Propane-1,2-diol:NAD+ 1-oxidoreductase | Propane-1,2-diol <-> NADPH + H+ + Lactaldehyde | cytosol | - | - | -